MNXR167413: reaction in the MetaNetX namespace

Reaction: (9Z)-octadecenoyl-CoA + 1-tetradecanoyl-sn-glycerol = 1-tetradecanoyl-2-(9Z)-octadecenoyl-sn-glycerol + CoA
Mass and charge balanced.
Compounds:
- (9Z)-octadecenoyl-CoA (MNXM1364155; chebi:57387), C39H64N7O17P3S, charge -4, SMILES CCCCCCCC/C=C\CCCCCCCC(=O)SCCNC(=O)CCNC(=O)[C@H](O)C(C)(C)COP(=O)([O-])OP(=O)([O-])OC[C@H]1O[C@@H](N2C=NC3=C2N=CN=C3N)[C@H](O)[C@@H]1OP(=O)([O-])[O-]
- 1-tetradecanoyl-sn-glycerol (MNXM62035; chebi:75536), C17H34O4, charge 0, SMILES CCCCCCCCCCCCCC(=O)OC[C@@H](O)CO
- 1-tetradecanoyl-2-(9Z)-octadecenoyl-sn-glycerol (MNXM147298; chebi:75465), C35H66O5, charge 0, SMILES CCCCCCCC/C=C\CCCCCCCC(=O)O[C@@H](CO)COC(=O)CCCCCCCCCCCCC
- CoA (MNXM727276; chebi:57287), C21H32N7O16P3S, charge -4, SMILES CC(C)(COP(=O)([O-])OP(=O)([O-])OC[C@H]1O[C@@H](N2C=NC3=C2N=CN=C3N)[C@H](O)[C@@H]1OP(=O)([O-])[O-])[C@@H](O)C(=O)NCCC(=O)NCCS

The same reaction in each source database:
- Rhea 38119: 1-tetradecanoylglycerol + (9Z)-octadecenoyl-CoA = 1-tetradecanoyl-2-(9Z-octadecenoyl)-glycerol + CoA
